Equation: (S)-2,3-epoxysqualene = thalianol
Left side:
- (S)-2,3-epoxysqualene: CHEBI:15441; formula C30H50O, charge 0; SMILES CC(C)=CCC/C(C)=C/CC/C(C)=C/CC/C=C(\C)CC/C=C(\C)CC[C@@H]1OC1(C)C
Right side:
- thalianol: CHEBI:52317; formula C30H50O, charge 0; SMILES CC(C)=CCC/C(C)=C/CC[C@@H](C)[C@@]1(C)CCC2=C1CC[C@H]1C(C)(C)[C@@H](O)CC[C@]21C
Reaction SMILES (left to right): CC(C)=CCC/C(C)=C/CC/C(C)=C/CC/C=C(\C)CC/C=C(\C)CC[C@@H]1OC1(C)C>>[H][C@@]12CCC3=C(CC[C@]3(C)[C@H](C)CC/C=C(\C)CCC=C(C)C)[C@@]1(C)CC[C@H](O)C2(C)C
Status: approved, chemically balanced.

Enzymes curated in Swiss-Prot (1 proteins, 1 organisms):
- Arabidopsis thaliana (Mouse-ear cress): THAS1 (Q9FI37; experimental; PMID:15125655)

Literature: PMID:15125655, PMID:18356490

Enzyme classification: EC 5.4.99.31, thalianol synthase
Gene Ontology function: GO:0051746 thalianol synthase activity
Cross-references: MetaCyc RXN-9630; KEGG R09709
Rhea entry RHEA:26160.
